Type: protein
Organism: Homo sapiens

Targets:
- [this protein] up-regulates the quantity of SNCAIP by ubiquitination. PMID 12750386
- [this protein] destabilizes CASR by ubiquitination. PMID 16513638

Regulator: RNF19A
Identifier: Q9NV58
Protein name: E3 ubiquitin-protein ligase RNF19A